Reaction: 4-(2-amino-3-hydroxyphenyl)-2,4-dioxobutanoate (MNXM4997) = xanthurenate (MNXM5989) + H2O (WATER)
Mass and charge balanced.
Compounds:
- 4-(2-amino-3-hydroxyphenyl)-2,4-dioxobutanoate (MNXM4997; chebi:157756), C10H8NO5, charge -1, SMILES NC1=C(C(=O)CC(=O)C(=O)[O-])C=CC=C1O
- xanthurenate (MNXM5989; chebi:71201), C10H6NO4, charge -1, SMILES O=C([O-])C1=CC(O)=C2C=CC=C(O)C2=N1
- H2O (WATER; mnx:WATER), H2O, charge 0, SMILES [H]O[H]

The same reaction in each source database:
- KEGG: Xanthurenic acid + H2O <=> 4-(2-Amino-3-hydroxyphenyl)-2,4-dioxobutanoate
- MetaCyc: 4-(2-amino-3-hydroxyphenyl)-2,4-dioxobutanoate => xanthurenate + H2O
- Rhea: 4-(2-amino-3-hydroxyphenyl)-2,4-dioxobutanoate = xanthurenate + H2O
- ModelSEED: H2O + Xanthurenate = 4-(2-Amino-3-hydroxyphenyl)-2,4-dioxobutanoate
- VMH: Water + Xanthurenic acid => 4-(2-Amino-3-hydroxyphenyl)-2,4-dioxobutanoate

Names: R03954; kynurenine--glyoxylate transaminase; kynurenine--oxoglutarate transaminase
EC numbers: 2.6.1.63 (kynurenine--glyoxylate transaminase); 2.6.1.7 (kynurenine--oxoglutarate transaminase)
Source identifiers: KEGG R03954, MetaCyc RXN-10722, Rhea 65892, ModelSEED rxn02780, VMH r0647
MetaNetX MNXR108552
